Tretinoin
Oryzias latipes, Comparative Toxicogenomics Database, MeSH D014212

Effects on cell and tissue processes:
- [bisphenol A affects vitamin A metabolic process] which results in increased abundance of Tretinoin, in Ovary (PMID 37581432)
